enabled by YML079W Scer
Organism: Saccharomyces cerevisiae S288C
Type: Gene Ontology causal activity model

Activities:
1. activity of CFF1 [mutant phenotype: PMID 36598488]
   is causally upstream of or within pyrimidine-containing compound metabolic process [mutant phenotype: PMID 36598488]

Gene products: CFF1